Kinetic measurements of one enzymatic reaction
Homo sapiens: type I protein arginine methyltransferase (EC 2.1.1.319), PRMT2 (P55345). Source: Kinetic analysis of human protein arginine N-methyltransferase 2: formation of monomethyl- and asymmetric dimethyl-arginine residues on histone H4 (PMID 19405910).
  forward direction; rate law Sequential ordered Bi Bi; recombinant; 37 °C; Vmax 2.333e-11 ± 3.333e-13 mol s^-1 g^-1, concentration(S-Adenosyl-L-methionine) 5e-06 to 0.0001 M, kcat 1.8 ± 0.1 s^-1, Km(S-Adenosyl-L-methionine) 2.6e-06 ± 2e-07 M, concentration(Histone L-arginine) 4e-06 to 5.2e-05 M, concentration(unknown compound) 1.9e-07 M, Km(Histone L-arginine) 3.3e-06 ± 8e-07 M, Kd(S-Adenosyl-L-methionine) 7.6e-06 ± 7e-07 M, kcat/Km(S-Adenosyl-L-methionine) 7e+05 ± 5e+04 M^-1 s^-1
  forward direction; rate law Sequential ordered Bi Bi; recombinant; 37 °C; concentration(unknown compound) 1.9e-07 M, Km(S-Adenosyl-L-methionine) 2.6e-06 ± 2e-07 M, kcat/Km(Histone L-arginine) 5.6e+05 ± 1e+05 M^-1 s^-1, concentration(Histone L-arginine) 4e-06 to 5.2e-05 M, kcat 1.8 ± 0.03 s^-1, Kd(S-Adenosyl-L-methionine) 7.6e-06 ± 7e-07 M, Km(Histone L-arginine) 3.3e-06 ± 8e-07 M, concentration(S-Adenosyl-L-methionine) 5e-06 to 0.0001 M, Vmax 2.5e-11 ± 1.333e-12 mol s^-1 g^-1
Rattus norvegicus: type I protein arginine methyltransferase (EC 2.1.1.319), Prmt1 (Q63009). Source: Kinetic analysis of human protein arginine N-methyltransferase 2: formation of monomethyl- and asymmetric dimethyl-arginine residues on histone H4 (PMID 19405910).
  forward direction; rate law Sequential ordered Bi Bi; recombinant; 37 °C; concentration(S-Adenosyl-L-methionine) 1e-06 to 2e-05 M, kcat 1300 ± 200 s^-1, Kd(S-Adenosyl-L-methionine) 3.5e-06 ± 3e-08 M, kcat/Km(S-Adenosyl-L-methionine) 1.37e+09 ± 1.7e+07 M^-1 s^-1, concentration(unknown compound) 5.8e-08 M, Km(Histone L-arginine) 4.2e-06 ± 2e-07 M, Km(S-Adenosyl-L-methionine) 1e-06 ± 1e-07 M, Vmax 2e-08 ± 2.667e-09 mol s^-1 g^-1, concentration(Histone L-arginine) 2e-06 to 3.2e-05 M
  forward direction; rate law Sequential ordered Bi Bi; recombinant; 37 °C; Vmax 2.067e-08 ± 3.167e-09 mol s^-1 g^-1, kcat/Km(Histone L-arginine) 3.23e+08 ± 3.7e+07 M^-1 s^-1, kcat 1400 ± 200 s^-1, Kd(S-Adenosyl-L-methionine) 3.5e-06 ± 3e-08 M, Km(S-Adenosyl-L-methionine) 1e-06 ± 1e-07 M, concentration(unknown compound) 5.8e-08 M, concentration(Histone L-arginine) 2e-06 to 3.2e-05 M, Km(Histone L-arginine) 4.2e-06 ± 2e-07 M, concentration(S-Adenosyl-L-methionine) 1e-06 to 2e-05 M

Reaction: S-Adenosyl-L-methionine + Histone L-arginine <-> S-Adenosyl-L-homocysteine + Histone N(omega),N(omega)-dimethyl-L-arginine (SABIO-RK)